Organism: Escherichia coli O8 (strain IAI1)

Sub-pathway: GMP from guanine
Step 1 of 1: Xanthine-guanine phosphoribosyltransferase, gene gpt (ECIAI1_0277), UniProt B7M267, EC 2.4.2.-, 2.4.2.22
  guanine + 5-phospho-alpha-D-ribose 1-diphosphate => GMP + diphosphate [RHEA:25424]
  xanthine + 5-phospho-alpha-D-ribose 1-diphosphate => XMP + diphosphate [RHEA:10800]
  hypoxanthine + 5-phospho-alpha-D-ribose 1-diphosphate => IMP + diphosphate [RHEA:17973]
  Cofactors: Mg(2+)
  Location: Cell inner membrane; Peripheral membrane protein
  Evidence for the pathway: by sequence model

Pathway: GMP biosynthesis via salvage pathway (purine metabolism) in Escherichia coli O8 (strain IAI1).
